mouse-Ncapg2-transcription
GO-CAM causal activity model. Organism: Mus musculus.
Gene products: Kit, Ncapg2, Tal1, Tcf3

Activities in causal order:
1. bHLH transcription factor binding, enabled by Ncapg2 [direct assay: PMID 16673016]
   input: Tcf3 [PMID 16673016]
   occurs in: nucleus [PMID 16673016]
   directly negatively regulates (-) step 2 (Tcf3 DNA-binding transcription factor activity) [direct assay: PMID 16673016]
2. DNA-binding transcription factor activity, enabled by Tcf3 [direct assay: PMID 16673016]
   positively regulates (+) step 7 (RNA polymerase activity) [direct assay: PMID 16673016]
3. bHLH transcription factor binding, enabled by Ncapg2 [direct assay: PMID 16673016]
   input: Tal1 [PMID 16673016]
   occurs in: nucleus [PMID 16673016]
   directly negatively regulates (-) step 4 (Tal1 DNA-binding transcription factor activity, RNA polymerase II-specific) [direct assay: PMID 16673016]
4. DNA-binding transcription factor activity, RNA polymerase II-specific, enabled by Tal1 [direct assay: PMID 18550854]
   positively regulates (+) step 7 (RNA polymerase activity) [direct assay: PMID 16673016]
5. activity of Ncapg2 [direct assay: PMID 16673016]
   directly positively regulates (+) step 6 (histone deacetylase activity) [genetic interaction: PMID 16673016]
6. histone deacetylase activity
   negatively regulates (-) step 7 (RNA polymerase activity)
7. RNA polymerase activity
   input: Kit [PMID 16673016]
   part of: transcription by RNA polymerase II
   positively regulates (+) step 8 (Kit stem cell factor receptor activity) [direct assay: PMID 16673016]
8. stem cell factor receptor activity, enabled by Kit [direct assay: MGI:MGI:1859033, PMID 10872802]
   part of: Kit signaling pathway [PMID 16673016]
9. activity of Ncapg2 [direct assay: PMID 16673016]
   part of: biological regulation [PMID 16673016]
10. Kit signaling pathway
   negatively regulates (-) erythrocyte differentiation [author statement supported by traceable reference: PMID 16673016]
11. biological regulation
   positively regulates (+) erythrocyte differentiation [direct assay: PMID 16673016]